[Protein]-S-[1-(5-O-phosphono-beta-D-ribofuranosyl)-5-(sulfanylcarbonyl)pyridin-1-ium-3-carbonyl]-L-cysteine <=> [Protein]-dehydroalanine + Pyridinium-3,5-bisthiocarboxylate mononucleotide
KEGG reaction R12065

Equation
[Protein]-S-[1-(5-O-phosphono-beta-D-ribofuranosyl)-5-(sulfanylcarbonyl)pyridin-1-ium-3-carbonyl]-L-cysteine <=> [Protein]-dehydroalanine + Pyridinium-3,5-bisthiocarboxylate mononucleotide

Compounds
  Pyridinium-3,5-bisthiocarboxylate mononucleotide (C21767, C12H15NO9PS2)
  [Protein]-dehydroalanine (C21861, C4H4N2O2R2)
  [Protein]-S-[1-(5-O-phosphono-beta-D-ribofuranosyl)-5-(sulfanylcarbonyl)pyridin-1-ium-3-carbonyl]-L-cysteine (C21881, C16H19N3O11PS2R2)

Substrate-product pairs
  Pyridinium-3,5-bisthiocarboxylate mononucleotide / [Protein]-S-[1-(5-O-phosphono-beta-D-ribofuranosyl)-5-(sulfanylcarbonyl)pyridin-1-ium-3-carbonyl]-L-cysteine (RC03225)
  [Protein]-dehydroalanine / [Protein]-S-[1-(5-O-phosphono-beta-D-ribofuranosyl)-5-(sulfanylcarbonyl)pyridin-1-ium-3-carbonyl]-L-cysteine (RC03525)

Enzymes
  intrinsic cysteine-dependent pyridinium-3,5-bisthiocarboxylic acid mononucleotide synthase (EC 4.4.1.37)

Orthologs
  cysteine-dependent pyridinium-3,5-bisthiocarboxylic acid mononucleotide synthase (larE, K06864)

Comment
  the last step of three step reaction (see R12066, R12063+R12064+R12065)
